1-deoxy-D-xylulose 5-phosphate biosynthesis in Deinococcus radiodurans (strain ATCC 13939 / DSM 20539 / JCM 16871 / CCUG 27074 / LMG 4051 / NBRC 15346 / NCIMB 9279 / VKM B-1422 / R1)

Class: Metabolic intermediate biosynthesis

Sub-pathway: 1-deoxy-D-xylulose 5-phosphate from D-glyceraldehyde 3-phosphate and pyruvate
Step 1 of 1: 1-deoxy-D-xylulose-5-phosphate synthase, gene dxs (DR_1475), UniProt Q9RUB5, EC 2.2.1.7
  D-glyceraldehyde 3-phosphate + pyruvate + H(+) = 1-deoxy-D-xylulose 5-phosphate + CO2 [RHEA:12605]
  Cofactors: Mg(2+), thiamine diphosphate
